# Quinaprilat
KEGG compound C21540

[Properties]
* Formula: C23H26N2O5
* Exact mass: 410.1842
* Mol weight: 410.46

[Classification]
* Prodrugs [br08324.html]

[Comment]
* Same as: D03773

[Cross-references]
* CAS: 85441-60-7
* PubChem: 336445178
* ChEBI: 140296
